An enzyme

## Reaction
L-3-aminobutyryl-CoA = crotonoyl-CoA + NH3

## Reactions in KEGG
L-3-Aminobutyryl-CoA <=> Crotonoyl-CoA + Ammonia (R03030)

## Substrates
L-3-aminobutyryl-CoA

## Products
crotonoyl-CoA; NH3

## Pathways
Lysine degradation (map00310)
Metabolic pathways (map01100)

This enzyme is 3-aminobutyryl-CoA ammonia-lyase.
EC 4.3.1.14
Class: Lyases > Carbon-nitrogen lyases > Ammonia-lyases
Systematic name: L-3-aminobutyryl-CoA ammonia-lyase (crotonoyl-CoA-forming)
Also called: L-3-aminobutyryl-CoA deaminase; L-3-aminobutyryl-CoA ammonia-lyase

## Comment
Hydroxylamine can replace ammonia as a substrate. Crotonoyl-pantetheine can replace crotonoyl-CoA but it is a poorer substrate.

## Orthologs
3-aminobutyryl-CoA ammonia-lyase (kal, K18014)

## History
EC 4.3.1.14 created 1999

## References
Jeng I and Barker HA. Purification and properties of l-3-aminobutyryl coenzyme A deaminase from a lysine-fermenting Clostridium. J Biol Chem 249:6578-84 (1974) PMID:4420467
Barker HA et al. Enzymes involved in 3,5-diaminohexanoate degradation by Brevibacterium sp. J Bacteriol 143:1165-70 (1980) PMID:7410315
